Ortholog: laminin, alpha 1/2
KEGG ortholog K05637
Symbol: LAMA1_2

## Pathways
- PI3K-Akt signaling pathway (map04151)
- Focal adhesion (map04510)
- ECM-receptor interaction (map04512)
- Integrin signaling (map04518)
- Cytoskeleton in muscle cells (map04820)
- Toxoplasmosis (map05145)
- Amoebiasis (map05146)
- Human papillomavirus infection (map05165)
- Pathways in cancer (map05200)
- Small cell lung cancer (map05222)
- Hypertrophic cardiomyopathy (map05410)
- Arrhythmogenic right ventricular cardiomyopathy (map05412)
- Dilated cardiomyopathy (map05414)
- Viral myocarditis (map05416)

## Diseases
- Limb-girdle muscular dystrophy (H00593)
- Merosin-deficient congenital muscular dystrophy (H01958)
- Poretti-Boltshauser syndrome (H02464)

## Genes in model organisms
- Homo sapiens (human): LAMA1, LAMA2
- Mus musculus (house mouse): Lama1, Lama2
- Drosophila melanogaster (fruit fly): wb
- Caenorhabditis elegans (nematode): lam-3
- Rattus norvegicus (rat): Lama2, Lama1
- Danio rerio (zebrafish): lama2, lama1

## References
- Haaparanta T et al. Molecular cloning of the cDNA encoding human laminin A chain. Matrix 11:151-60 (1991) PMID:1714537
- Miner JH and Yurchenco PD. Laminin functions in tissue morphogenesis. Annu Rev Cell Dev Biol 20:255-84 (2004) doi:10.1146/annurev.cellbio.20.010403.094555
- Vuolteenaho R et al. Human laminin M chain (merosin): complete primary structure, chromosomal assignment, and expression of the M and A chain in human fetal tissues. J Cell Biol 124:381-94 (1994) PMID:8294519
